L-valine biosynthesis in Buchnera aphidicola subsp. Uroleucon sonchi

Class: Amino-acid biosynthesis

Sub-pathway: L-valine from pyruvate
Step 2 of 4: Ketol-acid reductoisomerase (NADP(+)), gene ilvC, UniProt Q9AQ99, EC 1.1.1.86
  (2R)-2,3-dihydroxy-3-methylbutanoate + NADP(+) = (2S)-2-acetolactate + NADPH + H(+) [RHEA:22068]
  (2R,3R)-2,3-dihydroxy-3-methylpentanoate + NADP(+) = (S)-2-ethyl-2-hydroxy-3-oxobutanoate + NADPH + H(+) [RHEA:13493]
  Cofactors: Mg(2+)
  Evidence for the pathway: by similarity
